FRE8 (SGD:S000004037)
Organism: Saccharomyces cerevisiae S288C
Type: Gene Ontology causal activity model

Annotated activities:
- FRE8 acts in intracellular monoatomic cation homeostasis [PMID 14534306]
- FRE8 has oxidoreductase activity, acting on metal ions [PMID 14534306]
Other statements:
- FRE8 (located in endoplasmic reticulum) [PMID 26928762]
- FRE8 (located in fungal-type vacuole membrane) [PMID 19001347]